deoxynivalenol (part 2 of 3)
Mus musculus, Comparative Toxicogenomics Database, MeSH C007262

- [deoxynivalenol results in increased susceptibility to Antigens] which results in increased expression of IFNG protein (PMID 28935500)
- deoxynivalenol promotes the reaction [Glutathione results in increased expression of IGF1 mRNA] (PMID 19805407)
- deoxynivalenol inhibits the reaction [Glutathione results in increased expression of IGFALS mRNA] (PMID 19805407)
- deoxynivalenol promotes the reaction [Glutathione results in increased expression of IGFBP3 mRNA] (PMID 19805407)
- alpha-cyano-(3,4-dihydroxy)-N-benzylcinnamide inhibits the reaction [deoxynivalenol promotes the reaction [IL10 protein results in increased expression of IL1B mRNA]] (PMID 38432439)
- alpha-cyano-(3,4-dihydroxy)-N-benzylcinnamide inhibits the reaction [deoxynivalenol promotes the reaction [IL10 protein results in increased expression of TNF mRNA]] (PMID 38432439)
- alpha-cyano-(3,4-dihydroxy)-N-benzylcinnamide inhibits the reaction [deoxynivalenol promotes the reaction [IL10 protein results in increased phosphorylation of JAK2 mRNA]] (PMID 38432439)
- alpha-cyano-(3,4-dihydroxy)-N-benzylcinnamide inhibits the reaction [deoxynivalenol promotes the reaction [IL10 protein results in increased phosphorylation of JAK2 protein]] (PMID 38432439)
- alpha-cyano-(3,4-dihydroxy)-N-benzylcinnamide inhibits the reaction [deoxynivalenol promotes the reaction [IL10 protein results in increased phosphorylation of STAT3 mRNA]] (PMID 38432439)
- alpha-cyano-(3,4-dihydroxy)-N-benzylcinnamide inhibits the reaction [deoxynivalenol promotes the reaction [IL10 protein results in increased phosphorylation of STAT3 protein]] (PMID 38432439)
- deoxynivalenol promotes the reaction [IL10 protein results in increased expression of IL1B mRNA] (PMID 38432439)
- deoxynivalenol promotes the reaction [IL10 protein results in increased expression of SOCS3 mRNA] (PMID 38432439)
- deoxynivalenol promotes the reaction [IL10 protein results in increased expression of SOCS3 protein] (PMID 38432439)
- deoxynivalenol promotes the reaction [IL10 protein results in increased expression of TNF mRNA] (PMID 38432439)
- deoxynivalenol promotes the reaction [IL10 protein results in increased phosphorylation of JAK2 mRNA] (PMID 38432439)
- deoxynivalenol promotes the reaction [IL10 protein results in increased phosphorylation of JAK2 protein] (PMID 38432439)
- deoxynivalenol promotes the reaction [IL10 protein results in increased phosphorylation of STAT3 mRNA] (PMID 38432439)
- deoxynivalenol promotes the reaction [IL10 protein results in increased phosphorylation of STAT3 protein] (PMID 38432439)
- Fatty Acids, Omega-3 inhibits the reaction [deoxynivalenol results in increased expression of IL11 mRNA] (PMID 15681167)
- [Lipopolysaccharides co-treated with deoxynivalenol] results in increased expression of IL12B protein (PMID 28935500)
- deoxynivalenol promotes the reaction [Antigens, Dermatophagoides results in increased expression of and results in increased secretion of IL13 protein] (PMID 33170220)
- Celecoxib inhibits the reaction [deoxynivalenol results in increased expression of IL17A protein] (PMID 32416088)
- [deoxynivalenol results in increased susceptibility to Antigens] which results in increased expression of IL17A protein (PMID 28935500)
- acetyl-aspartyl-glutamyl-valyl-aspartal inhibits the reaction [deoxynivalenol results in increased expression of IL18 mRNA] (PMID 35925383)
- benzoylcarbonyl-aspartyl-glutamyl-valyl-aspartyl-fluoromethyl ketone inhibits the reaction [deoxynivalenol results in increased expression of IL18 mRNA] (PMID 35925383)
- benzoylcarbonyl-aspartyl-glutamyl-valyl-aspartyl-fluoromethyl ketone inhibits the reaction [deoxynivalenol results in increased secretion of IL18 protein] (PMID 35925383)
- deoxynivalenol promotes the reaction [fumonisin B1 results in increased expression of IL18 mRNA] (PMID 36309173)
- deoxynivalenol promotes the reaction [fumonisin B1 results in increased expression of IL18 protein] (PMID 36309173)
- deoxynivalenol promotes the reaction [fumonisin B1 results in increased secretion of IL18 protein] (PMID 36309173)
- fumonisin B1 promotes the reaction [deoxynivalenol results in increased expression of IL18 mRNA] (PMID 36309173)
- fumonisin B1 promotes the reaction [deoxynivalenol results in increased expression of IL18 protein] (PMID 36309173)
- fumonisin B1 promotes the reaction [deoxynivalenol results in increased secretion of IL18 protein] (PMID 36309173)
- Fatty Acids, Omega-3 inhibits the reaction [deoxynivalenol results in increased expression of IL1A mRNA] (PMID 15681167)
- Lipopolysaccharides promotes the reaction [deoxynivalenol results in increased expression of IL1A mRNA] (PMID 16009389)
- 2-methyl-2H-pyrazole-3-carboxylic acid (2-methyl-4-o-tolylazophenyl)amide promotes the reaction [sodium arsenite promotes the reaction [deoxynivalenol results in increased expression of IL1B mRNA]] (PMID 35381244)
- 6-formylindolo(3,2-b)carbazole inhibits the reaction [sodium arsenite promotes the reaction [deoxynivalenol results in increased expression of IL1B mRNA]] (PMID 35381244)
- acetyl-aspartyl-glutamyl-valyl-aspartal inhibits the reaction [deoxynivalenol results in increased expression of IL1B mRNA] (PMID 35925383)
- alpha-cyano-(3,4-dihydroxy)-N-benzylcinnamide inhibits the reaction [deoxynivalenol results in increased expression of IL1B mRNA] (PMID 22454431)
- benzoylcarbonyl-aspartyl-glutamyl-valyl-aspartyl-fluoromethyl ketone inhibits the reaction [deoxynivalenol results in increased expression of IL1B mRNA] (PMID 35925383)
- Curcumin inhibits the reaction [deoxynivalenol results in increased expression of IL1B mRNA] (PMID 35817260)
- deoxynivalenol promotes the reaction [Antigens, Dermatophagoides results in increased expression of IL1B protein] (PMID 33170220)
- deoxynivalenol promotes the reaction [fumonisin B1 results in increased expression of IL1B mRNA] (PMID 36309173)
- deoxynivalenol promotes the reaction [fumonisin B1 results in increased expression of IL1B protein] (PMID 36309173)
- deoxynivalenol promotes the reaction [fumonisin B1 results in increased secretion of IL1B protein] (PMID 36309173)
- deoxynivalenol promotes the reaction [Lipopolysaccharides results in increased expression of IL1B mRNA] (PMID 16687389)
- deoxynivalenol promotes the reaction [Lipopolysaccharides results in increased expression of IL1B protein] (PMID 12773775)
- [deoxynivalenol results in increased susceptibility to Antigens] which results in increased expression of IL1B protein (PMID 28935500)
- fumonisin B1 promotes the reaction [deoxynivalenol results in increased expression of IL1B mRNA] (PMID 36309173)
- fumonisin B1 promotes the reaction [deoxynivalenol results in increased expression of IL1B protein] (PMID 36309173)
- fumonisin B1 promotes the reaction [deoxynivalenol results in increased secretion of IL1B protein] (PMID 36309173)
- [Lipopolysaccharides co-treated with deoxynivalenol] results in increased expression of IL1B mRNA (PMID 12773775)
- [Lipopolysaccharides co-treated with deoxynivalenol] results in increased expression of IL1B protein (PMID 28935500)
- Lipopolysaccharides promotes the reaction [deoxynivalenol results in increased expression of IL1B mRNA] (PMID 16009389, 16687389)
- Lipopolysaccharides promotes the reaction [deoxynivalenol results in increased expression of IL1B protein] (PMID 16009389)
- Poly I-C promotes the reaction [deoxynivalenol results in increased expression of IL1B mRNA] (PMID 16687389)
- resiquimod promotes the reaction [deoxynivalenol results in increased expression of IL1B mRNA] (PMID 16687389)
- sodium arsenite promotes the reaction [deoxynivalenol results in increased expression of IL1B mRNA] (PMID 35381244)
- stattic inhibits the reaction [deoxynivalenol results in increased expression of IL1B mRNA] (PMID 22454431)
- Zymosan promotes the reaction [deoxynivalenol results in increased expression of IL1B mRNA] (PMID 16687389)
- IL1R1 protein affects the susceptibility to [Lipopolysaccharides co-treated with deoxynivalenol] (PMID 12773775)
- [deoxynivalenol co-treated with Aflatoxin B1] results in decreased expression of IL2 mRNA (PMID 38763499)
- deoxynivalenol promotes the reaction [[Tetradecanoylphorbol Acetate co-treated with Ionomycin] results in increased expression of IL2 mRNA] (PMID 8658534, 9439728)
- deoxynivalenol promotes the reaction [[Tetradecanoylphorbol Acetate co-treated with Ionomycin] results in increased expression of IL2 protein] (PMID 8658534, 9439728)
- deoxynivalenol promotes the reaction [Antigens, Dermatophagoides results in increased expression of IL33 protein] (PMID 33170220)
- Oligosaccharides analog inhibits the reaction [deoxynivalenol results in increased expression of IL33 mRNA] (PMID 26304032)
- Oligosaccharides analog inhibits the reaction [deoxynivalenol results in increased expression of IL33 protein] (PMID 26304032)
- deoxynivalenol promotes the reaction [Antigens, Dermatophagoides results in increased expression of and results in increased secretion of IL4 protein] (PMID 33170220)
- deoxynivalenol promotes the reaction [[Tetradecanoylphorbol Acetate co-treated with Ionomycin] results in increased expression of IL4 mRNA] (PMID 8658534)
- deoxynivalenol promotes the reaction [[Tetradecanoylphorbol Acetate co-treated with Ionomycin] results in increased expression of IL4 protein] (PMID 8658534)
- deoxynivalenol promotes the reaction [Antigens, Dermatophagoides results in increased expression of and results in increased secretion of IL5 protein] (PMID 33170220)
- deoxynivalenol promotes the reaction [[Tetradecanoylphorbol Acetate co-treated with Ionomycin] results in increased expression of IL5 mRNA] (PMID 8658534)
- deoxynivalenol promotes the reaction [[Tetradecanoylphorbol Acetate co-treated with Ionomycin] results in increased expression of IL5 protein] (PMID 8658534)
- 2-(2-amino-3-methoxyphenyl)-4H-1-benzopyran-4-one inhibits the reaction [deoxynivalenol results in increased expression of IL6 mRNA] (PMID 16424113)
- 2-methyl-2H-pyrazole-3-carboxylic acid (2-methyl-4-o-tolylazophenyl)amide promotes the reaction [sodium arsenite promotes the reaction [deoxynivalenol results in increased expression of IL6 mRNA]] (PMID 35381244)
- 6-formylindolo(3,2-b)carbazole inhibits the reaction [sodium arsenite promotes the reaction [deoxynivalenol results in increased expression of IL6 mRNA]] (PMID 35381244)
- acetyl-aspartyl-glutamyl-valyl-aspartal inhibits the reaction [deoxynivalenol results in increased expression of IL6 mRNA] (PMID 35925383)
- alpha-cyano-(3,4-dihydroxy)-N-benzylcinnamide inhibits the reaction [deoxynivalenol results in increased expression of IL6 mRNA] (PMID 22454431)
- benzoylcarbonyl-aspartyl-glutamyl-valyl-aspartyl-fluoromethyl ketone inhibits the reaction [deoxynivalenol results in increased expression of IL6 mRNA] (PMID 35925383)
- benzoylcarbonyl-aspartyl-glutamyl-valyl-aspartyl-fluoromethyl ketone inhibits the reaction [deoxynivalenol results in increased secretion of IL6 protein] (PMID 35925383)
- Celecoxib inhibits the reaction [deoxynivalenol results in increased expression of IL6 protein] (PMID 32416088)
- Curcumin inhibits the reaction [deoxynivalenol results in increased expression of IL6 mRNA] (PMID 35817260)
- [deoxynivalenol co-treated with Aflatoxin B1] results in decreased expression of IL6 mRNA (PMID 38763499)
- deoxynivalenol promotes the reaction [fumonisin B1 results in increased expression of IL6 mRNA] (PMID 36309173)
- deoxynivalenol promotes the reaction [Lipopolysaccharides results in increased expression of IL6 mRNA] (PMID 14644621, 16687389)
- deoxynivalenol promotes the reaction [Lipopolysaccharides results in increased expression of IL6 protein] (PMID 11922776, 12649040)
- deoxynivalenol promotes the reaction [Lipopolysaccharides results in increased secretion of IL6 protein] (PMID 11295263)
- [deoxynivalenol results in increased susceptibility to Antigens] which results in increased expression of IL6 protein (PMID 28935500)
- Dichlororibofuranosylbenzimidazole inhibits the reaction [deoxynivalenol promotes the reaction [Lipopolysaccharides results in increased secretion of IL6 protein]] (PMID 11295263)
- [Docosahexaenoic Acids co-treated with Eicosapentaenoic Acid] inhibits the reaction [deoxynivalenol results in increased expression of IL6 mRNA] (PMID 15173396)
- Docosahexaenoic Acids inhibits the reaction [deoxynivalenol results in increased expression of IL6] (PMID 14690764)
- Docosahexaenoic Acids inhibits the reaction [deoxynivalenol results in increased expression of IL6 mRNA] (PMID 15570035, 16424113)
- Eicosapentaenoic Acid inhibits the reaction [deoxynivalenol results in increased expression of IL6] (PMID 14690764)
- Eicosapentaenoic Acid inhibits the reaction [deoxynivalenol results in increased expression of IL6 protein] (PMID 16524712)
- Fatty Acids, Omega-3 inhibits the reaction [deoxynivalenol results in increased expression of IL6 mRNA] (PMID 15681167)
- Fish Oils inhibits the reaction [deoxynivalenol results in increased expression of IL6 protein] (PMID 14690764)
- fumonisin B1 promotes the reaction [deoxynivalenol results in increased expression of IL6 mRNA] (PMID 36309173)
- Indomethacin inhibits the reaction [deoxynivalenol promotes the reaction [Lipopolysaccharides results in increased expression of IL6 protein]] (PMID 12649040)
- Indomethacin inhibits the reaction [deoxynivalenol results in increased expression of IL6 mRNA] (PMID 12649040)
- Indomethacin inhibits the reaction [deoxynivalenol results in increased expression of IL6 protein] (PMID 12649040)
- [Lipopolysaccharides co-treated with deoxynivalenol] results in increased expression of IL6 protein (PMID 10344227, 28935500)
- Lipopolysaccharides promotes the reaction [deoxynivalenol results in increased expression of IL6 mRNA] (PMID 16009389, 16687389)
- Lipopolysaccharides promotes the reaction [deoxynivalenol results in increased expression of IL6 protein] (PMID 16009389)
- N-(2-cyclohexyloxy-4-nitrophenyl)methanesulfonamide inhibits the reaction [deoxynivalenol promotes the reaction [Lipopolysaccharides results in increased expression of IL6 protein]] (PMID 12649040)
- N-(2-cyclohexyloxy-4-nitrophenyl)methanesulfonamide inhibits the reaction [deoxynivalenol results in increased expression of IL6 mRNA] (PMID 12649040)
- N-(2-cyclohexyloxy-4-nitrophenyl)methanesulfonamide inhibits the reaction [deoxynivalenol results in increased expression of IL6 protein] (PMID 12649040)
- Poly I-C promotes the reaction [deoxynivalenol results in increased expression of IL6 mRNA] (PMID 16687389)
- PTGS2 protein affects the reaction [deoxynivalenol results in increased expression of IL6 mRNA] (PMID 12649040)
- PTGS2 protein affects the reaction [deoxynivalenol results in increased expression of IL6 protein] (PMID 12649040)
- resiquimod promotes the reaction [deoxynivalenol results in increased expression of IL6 mRNA] (PMID 16687389)
- SB 203580 inhibits the reaction [deoxynivalenol results in increased expression of IL6 mRNA] (PMID 16424113)
- sodium arsenite promotes the reaction [deoxynivalenol results in increased expression of IL6 mRNA] (PMID 35381244)
- stattic inhibits the reaction [deoxynivalenol results in increased expression of IL6 mRNA] (PMID 22454431)
- Zymosan promotes the reaction [deoxynivalenol results in increased expression of IL6 mRNA] (PMID 16687389)
- deoxynivalenol promotes the reaction [Antigens, Dermatophagoides results in increased expression of and results in increased secretion of IL9 protein] (PMID 33170220)
- deoxynivalenol inhibits the reaction [lipopolysaccharide, Escherichia coli O111 B4 results in increased phosphorylation of IRAK1 protein] (PMID 26961612)
- alpha-cyano-(3,4-dihydroxy)-N-benzylcinnamide inhibits the reaction [deoxynivalenol results in increased expression of JAK2 mRNA] (PMID 22454431)
- stattic inhibits the reaction [deoxynivalenol results in increased expression of JAK2 mRNA] (PMID 22454431)
- 4-amino-5-(4-methylphenyl)-7-(tert-butyl)pyrazolo(3,4-d)pyrimidine inhibits the reaction [deoxynivalenol results in increased activity of JUN protein] (PMID 15772366)
- 4-amino-5-(4-methylphenyl)-7-(tert-butyl)pyrazolo(3,4-d)pyrimidine inhibits the reaction [deoxynivalenol results in increased phosphorylation of JUN protein] (PMID 15772366)
- Celecoxib inhibits the reaction [deoxynivalenol results in increased expression of JUN protein] (PMID 32416088)
- Docosahexaenoic Acids inhibits the reaction [deoxynivalenol results in increased phosphorylation of JUN protein] (PMID 16424113)
- 4-amino-5-(4-methylphenyl)-7-(tert-butyl)pyrazolo(3,4-d)pyrimidine inhibits the reaction [deoxynivalenol results in increased activity of JUNB protein] (PMID 15772366)
- 4-amino-5-(4-methylphenyl)-7-(tert-butyl)pyrazolo(3,4-d)pyrimidine inhibits the reaction [deoxynivalenol results in increased activity of JUND protein] (PMID 15772366)
- Selenomethionine inhibits the reaction [deoxynivalenol results in increased expression of KEAP1 protein] (PMID 38040082)
- lauric acid inhibits the reaction [deoxynivalenol results in decreased expression of KRT20 protein] (PMID 34506767)
- lauric acid inhibits the reaction [deoxynivalenol results in decreased expression of LGR5 protein] (PMID 34506767)
- [Colforsin co-treated with deoxynivalenol] results in increased expression of LHCGR mRNA (PMID 26783879)
- Selenomethionine inhibits the reaction [deoxynivalenol results in decreased expression of LPCAT3 protein] (PMID 38040082)
- lauric acid inhibits the reaction [deoxynivalenol results in decreased expression of LYZ protein] (PMID 34506767)
- 2-methyl-2H-pyrazole-3-carboxylic acid (2-methyl-4-o-tolylazophenyl)amide inhibits the reaction [sodium arsenite promotes the reaction [deoxynivalenol results in increased expression of MAP1LC3B mRNA]] (PMID 35381244)
- 6-formylindolo(3,2-b)carbazole promotes the reaction [sodium arsenite promotes the reaction [deoxynivalenol results in increased expression of MAP1LC3B mRNA]] (PMID 35381244)
- Selenomethionine inhibits the reaction [deoxynivalenol results in decreased expression of MAP1LC3B protein] (PMID 38040082)
- sodium arsenite promotes the reaction [deoxynivalenol results in increased expression of MAP1LC3B mRNA] (PMID 35381244)
- Celecoxib inhibits the reaction [deoxynivalenol results in increased phosphorylation of MAP2K4 protein] (PMID 32416088)
- 4-amino-5-(4-methylphenyl)-7-(tert-butyl)pyrazolo(3,4-d)pyrimidine inhibits the reaction [deoxynivalenol results in increased phosphorylation of MAPK1 protein] (PMID 15772366)
- AG 1879 inhibits the reaction [deoxynivalenol results in increased phosphorylation of MAPK1 protein] (PMID 15772366)
- Celecoxib inhibits the reaction [deoxynivalenol results in increased phosphorylation of MAPK1 protein] (PMID 32416088)
- Docosahexaenoic Acids inhibits the reaction [deoxynivalenol results in increased phosphorylation of MAPK1 protein] (PMID 14690764, 15570035)
- Eicosapentaenoic Acid inhibits the reaction [deoxynivalenol results in increased phosphorylation of MAPK1 protein] (PMID 14690764)
- Fish Oils inhibits the reaction [deoxynivalenol results in increased phosphorylation of MAPK1 protein] (PMID 14690764)
- Lipopolysaccharides inhibits the reaction [deoxynivalenol results in increased phosphorylation of MAPK1 protein] (PMID 16009389)
- 4-amino-5-(4-methylphenyl)-7-(tert-butyl)pyrazolo(3,4-d)pyrimidine inhibits the reaction [deoxynivalenol results in increased phosphorylation of MAPK3 protein] (PMID 15772366)
- AG 1879 inhibits the reaction [deoxynivalenol results in increased phosphorylation of MAPK3 protein] (PMID 15772366)
- Celecoxib inhibits the reaction [deoxynivalenol results in increased phosphorylation of MAPK3 protein] (PMID 32416088)
- Docosahexaenoic Acids inhibits the reaction [deoxynivalenol results in increased phosphorylation of MAPK3 protein] (PMID 14690764, 15570035)
- Eicosapentaenoic Acid inhibits the reaction [deoxynivalenol results in increased phosphorylation of MAPK3 protein] (PMID 14690764)
- Fish Oils inhibits the reaction [deoxynivalenol results in increased phosphorylation of MAPK3 protein] (PMID 14690764)
- Lipopolysaccharides inhibits the reaction [deoxynivalenol results in increased phosphorylation of MAPK3 protein] (PMID 16009389)
- 4-amino-5-(4-methylphenyl)-7-(tert-butyl)pyrazolo(3,4-d)pyrimidine inhibits the reaction [deoxynivalenol results in increased phosphorylation of MAPK8 protein] (PMID 15772366)
- AG 1879 inhibits the reaction [deoxynivalenol results in increased phosphorylation of MAPK8 protein] (PMID 15772366)
- Celecoxib inhibits the reaction [deoxynivalenol results in increased phosphorylation of MAPK8 protein] (PMID 32416088)
- deoxynivalenol promotes the reaction [Lipopolysaccharides results in increased phosphorylation of MAPK8 protein] (PMID 14644621)
- Docosahexaenoic Acids inhibits the reaction [deoxynivalenol results in increased phosphorylation of MAPK8 protein] (PMID 14690764, 15570035, 16424113)
- Eicosapentaenoic Acid inhibits the reaction [deoxynivalenol results in increased phosphorylation of MAPK8 protein] (PMID 14690764)
- Fish Oils inhibits the reaction [deoxynivalenol results in increased phosphorylation of MAPK8 protein] (PMID 14690764)
- 4-amino-5-(4-methylphenyl)-7-(tert-butyl)pyrazolo(3,4-d)pyrimidine inhibits the reaction [deoxynivalenol results in increased phosphorylation of MAPK9 protein] (PMID 15772366)
- AG 1879 inhibits the reaction [deoxynivalenol results in increased phosphorylation of MAPK9 protein] (PMID 15772366)
- deoxynivalenol promotes the reaction [Lipopolysaccharides results in increased phosphorylation of MAPK9 protein] (PMID 14644621)
- Docosahexaenoic Acids inhibits the reaction [deoxynivalenol results in increased phosphorylation of MAPK9 protein] (PMID 14690764, 15570035, 16424113)
- Eicosapentaenoic Acid inhibits the reaction [deoxynivalenol results in increased phosphorylation of MAPK9 protein] (PMID 14690764)
- Fish Oils inhibits the reaction [deoxynivalenol results in increased phosphorylation of MAPK9 protein] (PMID 14690764)
- Celecoxib inhibits the reaction [deoxynivalenol results in increased expression of MKI67 protein] (PMID 32416088)
- lauric acid inhibits the reaction [deoxynivalenol results in decreased phosphorylation of MTOR protein] (PMID 34506767)
- lauric acid inhibits the reaction [deoxynivalenol results in decreased expression of MUC2 protein] (PMID 34506767)
- deoxynivalenol inhibits the reaction [lipopolysaccharide, Escherichia coli O111 B4 results in increased expression of MYD88 protein] (PMID 26961612)
- Curcumin inhibits the reaction [deoxynivalenol results in increased expression of MYL9 protein modified form] (PMID 35817260)
- Curcumin inhibits the reaction [deoxynivalenol results in increased expression of MYLK mRNA] (PMID 35817260)
- Curcumin inhibits the reaction [deoxynivalenol results in increased expression of MYLK protein] (PMID 35817260)
- Selenomethionine inhibits the reaction [deoxynivalenol results in increased expression of NFE2L2 protein] (PMID 38040082)
- 4-amino-5-(4-methylphenyl)-7-(tert-butyl)pyrazolo(3,4-d)pyrimidine inhibits the reaction [deoxynivalenol results in increased activity of NFKB1 protein] (PMID 15772366)
- deoxynivalenol results in decreased activity of [NFKB1 protein binds to NFKB1 protein] (PMID 8887449)
- deoxynivalenol results in decreased activity of [REL protein binds to NFKB1 protein] (PMID 8887449)
- deoxynivalenol inhibits the reaction [lipopolysaccharide, Escherichia coli O111 B4 results in increased phosphorylation of NFKBIA protein] (PMID 26961612)
- deoxynivalenol promotes the reaction [fumonisin B1 results in increased expression of NLRP3 mRNA] (PMID 36309173)
- deoxynivalenol promotes the reaction [fumonisin B1 results in increased expression of NLRP3 protein] (PMID 36309173)
- fumonisin B1 promotes the reaction [deoxynivalenol results in increased expression of NLRP3 mRNA] (PMID 36309173)
- fumonisin B1 promotes the reaction [deoxynivalenol results in increased expression of NLRP3 protein] (PMID 36309173)
- Celecoxib inhibits the reaction [deoxynivalenol results in increased expression of NOS2 protein] (PMID 32416088)
- deoxynivalenol inhibits the reaction [lipopolysaccharide, Escherichia coli O111 B4 results in increased expression of NOS2 mRNA] (PMID 19857559)
- deoxynivalenol inhibits the reaction [lipopolysaccharide, Escherichia coli O111 B4 results in increased expression of NOS2 protein] (PMID 19857559)
- Ro 31-8220 inhibits the reaction [deoxynivalenol results in increased expression of NOS2 protein] (PMID 32416088)
- [Colforsin co-treated with deoxynivalenol] results in increased expression of NR4A1 mRNA (PMID 26783879)
- 2-methyl-2H-pyrazole-3-carboxylic acid (2-methyl-4-o-tolylazophenyl)amide promotes the reaction [sodium arsenite promotes the reaction [deoxynivalenol results in decreased expression of OCLN mRNA]] (PMID 35381244)
- 6-formylindolo(3,2-b)carbazole inhibits the reaction [sodium arsenite promotes the reaction [deoxynivalenol results in decreased expression of OCLN mRNA]] (PMID 35381244)
- Curcumin inhibits the reaction [deoxynivalenol results in decreased expression of OCLN mRNA] (PMID 35817260)
- Curcumin inhibits the reaction [deoxynivalenol results in decreased expression of OCLN protein] (PMID 35817260)
- lauric acid inhibits the reaction [deoxynivalenol results in decreased expression of OCLN protein] (PMID 34506767)
- sodium arsenite promotes the reaction [deoxynivalenol results in decreased expression of OCLN mRNA] (PMID 35381244)
- benzoylcarbonyl-aspartyl-glutamyl-valyl-aspartyl-fluoromethyl ketone affects the reaction [deoxynivalenol affects the expression of and results in increased cleavage of PARP1 protein] (PMID 35925383)
- deoxynivalenol affects the expression of and results in increased cleavage of PARP1 protein (PMID 35925383)
- lauric acid inhibits the reaction [deoxynivalenol results in decreased expression of PCNA protein] (PMID 34506767)
- [Selenomethionine co-treated with deoxynivalenol] results in increased expression of PLGRKT mRNA (PMID 38040082)
- [Selenomethionine co-treated with deoxynivalenol] results in increased expression of PPARG mRNA (PMID 38040082)
- Fatty Acids, Omega-3 promotes the reaction [deoxynivalenol results in increased expression of PPP3CB mRNA] (PMID 15681167)
- Celecoxib inhibits the reaction [deoxynivalenol affects the localization of PRKCA protein] (PMID 32416088)
- Ro 31-8220 inhibits the reaction [deoxynivalenol affects the localization of PRKCA protein] (PMID 32416088)
- Celecoxib inhibits the reaction [deoxynivalenol affects the localization of PRKCE protein] (PMID 32416088)
- Ro 31-8220 inhibits the reaction [deoxynivalenol affects the localization of PRKCE protein] (PMID 32416088)
- Celecoxib inhibits the reaction [deoxynivalenol affects the localization of PRKCG protein] (PMID 32416088)
- Ro 31-8220 inhibits the reaction [deoxynivalenol affects the localization of PRKCG protein] (PMID 32416088)
- 2-(2-amino-3-methoxyphenyl)-4H-1-benzopyran-4-one inhibits the reaction [deoxynivalenol results in increased expression of PTGS2 mRNA] (PMID 12377986)
- 2-(2-amino-3-methoxyphenyl)-4H-1-benzopyran-4-one inhibits the reaction [deoxynivalenol results in increased expression of PTGS2 protein] (PMID 12377986)
- Celecoxib inhibits the reaction [deoxynivalenol results in increased expression of PTGS2 protein] (PMID 32416088)
- deoxynivalenol promotes the reaction [Lipopolysaccharides results in increased expression of PTGS2 mRNA] (PMID 11922776)
- Docosahexaenoic Acids inhibits the reaction [deoxynivalenol results in increased expression of PTGS2 mRNA] (PMID 15570035)
- Indomethacin promotes the reaction [deoxynivalenol results in increased expression of PTGS2 protein] (PMID 12377986)
- Ro 31-8220 inhibits the reaction [deoxynivalenol results in increased expression of PTGS2 protein] (PMID 32416088)
